# tnrA

Organism: Bacillus subtilis 168
Source: DBTBS 4.1

Genes
Genes Synonyms Direction Genome position Function COG ID
tnrA scgR - 1397411..1397743 COG0789K

Operon evidence: upstream and downstream genes are on the opposite strand
Reference: Genbank U55004

Promoters

Binding factor Regulation Location Absolute position Binding seq.(cis-element) Experimental evidence
TnrA Positive ND 1397808..1397824 TGTTAGAAAATATGACA Robichon D, et al. (2000): DE DP

Terminator

Terminator sequence Absolute position Position from stop codon Free energy [kcal/mol] Downstream of
TAAAAGTCCGGCTCGCAGTTGAGACGGACTTTTTACGTTTATAA
     >>>>>>>>>      <<<<<<<<<
1397378..1397401
10..33
-12.4
tnrA
